Caption: Figure 1. Antioxidant pathway mediated by Glutathione reductase in response to external and inner cellular stresses. GSH is oxidative product of various signaling pathways which is reduced by GSH. APX, ascorbate peroxidase; DHA dehydroascorbate; ASA ascorbic acid; DHAR, dehydroascorbate reductase; GSSG, oxidized glutathione; GHS, reduced glutathione; GR, glutathione reductase.
Paper: Genome-wide analysis of glutathione reductase (GR) genes from rice and Arabidopsis. Dipesh Kumar Trivedi, et al. Plant Signal Behav. 2013 Feb 1;8(2):e23021. PMC3657001, F1
Pathway figure: Genome-wide analysis of glutathione reductase (GR) genes from rice and Arabidopsis
